Text mining of the figure suggests these Homo sapiens genes: NEAT1, ABCA1, PLIN2, STAT3, SYK, SMAD2, SMAD3, TREM2, ABCG1, APOE

Caption: Indirect regulation of microglial LDs. The microglial lipid droplet metabolic network is indirectly regulated by nuclear receptors, epigenetic mechanisms, membrane receptors, and long non-coding RNAs. Upon activation, the nuclear receptor PPARγ binds to the peroxisome proliferator response element, upregulating the expression of liver X receptor α. LXRα subsequently binds to the liver X receptor response element, promoting the transcription of cholesterol efflux proteins ABCA1 and ABCG1, while also upregulating the expression of lipolytic enzymes ATGL and HSL, synergistically facilitating lipid droplet breakdown and cholesterol clearance. Histone deacetylases catalyze the deacetylation of histones H3/H4, reducing chromatin accessibility and thereby suppressing the transcription of lipid metabolism genes such as ABCA1, leading to abnormal lipid droplet accumulation. Triggering receptor expressed on myeloid cells 2 binds to apolipoprotein E via its immunoglobulin-like domain, activating the downstream DAP12-Syk signaling pathway, which drives the nuclear translocation of LXRα, upregulates ABCA1/ABCG1 expression, and promotes cholesterol efflux. Simultaneously, TREM2 upregulates the expression of transforming growth factor-β1, activates Smad2/3 phosphorylation signaling, and consequently downregulates PLIN2 expression, reducing lipid droplet formation. Nuclear paraspeckle assembly transcript 1 dynamically regulates gene expression through its two isoforms: on one hand, NEAT1 recruits signal transducer and activator of transcription 3 to the promoter regions of autophagy-related genes, promoting their transcription and enhancing autophagic lipid droplet clearance; on the other hand, NEAT1 acts as a molecular sponge for miR-150-5p, relieving its inhibition of dynamin-related protein 1, enhancing mitophagy, and indirectly promoting lipid droplet metabolism. (PPARγ, Peroxisome Proliferator-Activated Receptor γ; LXRα, Liver X Receptor α; PPRE, Peroxisome Proliferator Response Element; LXRE, Liver X Receptor Response Element; ATGL, Adipose-Triglyceride Lipase; HSL, Hormone-Sensitive Lipase; HDAC, Histone Deacetylase; ABCA1, ATP-binding cassette transporter A1; ABCG1, ATP-binding cassette transporter G1; APOE, Apolipoprotein E; TREM2, Triggering Receptor Expressed on Myeloid Cells 2; DAP12, DNAX-activating protein of 12 kDa; Syk, Spleen tyrosine kinase; TGF-β1, Transforming growth factor-β1; PLIN2, Perilipin 2; NEAT1, Nuclear paraspeckle assembly transcript 1; STAT3, Signal Transducer and Activator of Transcription 3; ATG, Autophagy-related genes; DRP1, Dynamin-related protein 1.). This Figure is original. Created with MedPeer (medpeer.cn)
Paper: Interaction Between Microglial Lipid Droplet Metabolism and Immune Polarisation After Stroke: Mechanisms and Therapeutic Prospects. Junchi Yang, et al. Cell Mol Neurobiol. 2026 Dec;46(NA). PMC12796088, F2
Pathway figure: Indirect regulation of microglial LDs
